# 3-Dehydro-L-gulonate 6-phosphate
KEGG compound C14899

[Properties]
- Formula: C6H11O10P
- Exact mass: 274.009
- Mol weight: 274.1193

[Reactions]
- 3-Dehydro-L-gulonate 6-phosphate + H+ <=> L-Xylulose 5-phosphate + CO2 (R07125, EC 4.1.1.85)
- 3-Dehydro-L-gulonate + ATP <=> 3-Dehydro-L-gulonate 6-phosphate + ADP (R07127, EC 2.7.1.53)
- L-Ascorbate 6-phosphate + H2O <=> 3-Dehydro-L-gulonate 6-phosphate (R07677, EC 3.1.1.-)

[Pathways]
- Pentose and glucuronate interconversions (map00040)
- Ascorbate and aldarate metabolism (map00053)
- Metabolic pathways (map01100)
- Microbial metabolism in diverse environments (map01120)

[Modules]
- Ascorbate degradation, ascorbate => D-xylulose-5P (M00550)

[Cross-references]
- PubChem: 17395897
- ChEBI: 49039
- NIKKAJI: J2.790.402E
